MUP1 (SGD:S000003287)
Organism: Saccharomyces cerevisiae S288C
Type: Gene Ontology causal activity model

Annotated activities:
- MUP1 has L-methionine secondary active transmembrane transporter activity [direct assay: PMID 8893857]
- MUP1 acts in methionine import across plasma membrane [mutant phenotype: PMID 8893857]
- MUP1 acts in sulfur amino acid transport [mutant phenotype: PMID 8893857]
Other statements:
- MUP1 (located in cell periphery) [high throughput direct assay: PMID 26928762]
- MUP1 (located in fungal-type vacuole) [high throughput direct assay: PMID 26928762]
- MUP1 (located in plasma membrane) [direct assay: PMID 25942624]